# Exodeoxyribonuclease 8 (recE, b1350, UniProt P15032)

Organism: Escherichia coli K-12 MG1655
EC: 3.1.11.-
General function: nucleic acid phosphodiester bond hydrolysis
Specific function: Is involved in the RecE pathway of recombination. Has a strong preference for linear duplex substrate DNA and appears to be unable to initiate degradation from single-stranded breaks in DNA.

## Gene Ontology
Function: DNA metabolic process; double-stranded DNA 5'-3' exodeoxyribonuclease activity; nucleic acid phosphodiester bond hydrolysis